Pathway figure: Wnt signaling pathways
Paper: Wnt Signaling during Cochlear Development. Vidhya Munnamalai, et al. Semin Cell Dev Biol. ;24(5):480-489. PMC3690158, F1
Possible Homo sapiens genes, matched automatically to the figure's text: RYK, SRC, CTNNB1

Caption: Wnt signaling pathways. Canonical vs. non-canonical Wnt signaling is dependent on ligand, receptor and co-receptor interactions. Wnt ligands can activate both canonical pathways by binding to Fzd receptors and non-canonical pathways through co-receptors such as Ror and Ryk. Ror can inhibit β-catenin activity while activating Jnk. R-spondins directly bind to Lgr and Lrp co-receptors that interact with Fzd to stimulate/augment β-catenin signaling. Norrin can also activate the canonical pathway, independent of Wnts. Wnt Inhibitors such as sFRP/Wif also regulate Wnt signaling by sequestering Wnt ligands, while Dkk interacts with Lrp to inhibit Wnt signaling. The Notch and Fgfr signaling pathways have been found to act both, upstream and downstream of Wnt/β-catenin signaling. Figure modified from [].
